(2S)-2,3-Dihydroxypropane-1-sulfonate
KEGG compound C22383
Also called: (2S)-3-Sulfopropanediol; (S)-DHPS; (S)-2,3-Dihydroxypropane-1-sulfonate; 2(S)-Dihydroxypropanesulfonate

## Properties
* Formula: C3H8O5S
* Exact mass: 156.0092
* Mol weight: 156.16

## Reactions
* (2S)-2,3-Dihydroxypropane-1-sulfonate + NAD+ <=> (2S)-3-Sulfolactaldehyde + NADH + H+ (R10719, EC 1.1.1.373)
* (2S)-2,3-Dihydroxypropane-1-sulfonate <=> 3-Oxopropane-1-sulfonate + H2O (R12762, EC 4.2.1.177)
* (2S)-2,3-Dihydroxypropane-1-sulfonate <=> Hydroxyacetone + Sulfite (R12764, EC 4.4.1.41)
* (2S)-2,3-Dihydroxypropane-1-sulfonate + NADP+ <=> 2-Oxo-3-hydroxypropane-1-sulfonate + NADPH + H+ (R13574, EC 1.1.1.-)

## Pathways
* Sulfoquinovose metabolism (map00566)
* Metabolic pathways (map01100)

## Modules
* Sulfoquinovose degradation, sulfoglycolytic Embden-Meyerhof pathway, beta-sulfoquinovose => (S)-DHPS (M01049)

## Cross-references
* PubChem: 497619743
* PDB-CCD: LLQ[PDBj]
